Organism: Bacillus subtilis 168
Source: SubtiWiki

Repressed targets (13):
- sdhA (BSU_28440), succinate dehydrogenase (flavoprotein subunit): translation inhibition
- dctP (BSU_04470), C4-dicarboxylate transport protein: translation inhibition
- gltA (BSU_18450), glutamate synthase (large subunit): translation inhibition
- sdhC (BSU_28450), succinate dehydrogenase (cytochrome b558 subunit): translation inhibition
- sdhB (BSU_28430), succinate dehydrogenase (iron-sulfur protein): translation inhibition
- gltB (BSU_18440), glutamate synthase (small subunit): translation inhibition
- leuD (BSU_28250), 3-isopropylmalate dehydratase (small subunit): translation repression
- yneN (BSU_18010), unknown: translation repression
- lutB (BSU_34040), lactate oxidase: translation repression
- lutC (BSU_34030), unknown: translation repression
- leuC (BSU_28260), 3-isopropylmalate dehydratase (large subunit): translation repression
- citB (BSU_18000), aconitase, trigger enzyme: translation repression
- lutA (BSU_34050), lactate oxidase: translation repression

Regulon: fsra regulon
Regulator gene: miscRNA
